Arginine and proline metabolism in Limosilactobacillus fermentum ATCC 14931
Subsystem of Koduru2022 - Lactobacillus fermentum ATCC 14931 (BioModels MODEL2210190004), a genome-scale metabolic model of Limosilactobacillus fermentum ATCC 14931. It holds 12 reactions and 12 genes.

reaction | equation | compartment | EC | gene rule | PMID
ACGK: acetylglutamate kinase | N-Acetyl-L-glutamate + ATP => N-Acetyl-L-glutamyl 5-phosphate + ADP + H+ | cytoplasm | 2.7.2.8 | COBRAProtein49 [HMPREF0511_RS02205] | -
AGPR: N-acetyl-g-glutamyl-phosphate reductase | N-Acetyl-L-glutamate 5-semialdehyde + NADP+ + Phosphate <=> N-Acetyl-L-glutamyl 5-phosphate + H+ + NADPH | cytoplasm | 1.2.1.38 | COBRAProtein75 [HMPREF0511_RS02195] | -
ACOTA: acetylornithine transaminase | N2-Acetyl-L-ornithine + 2-Oxoglutarate <=> N-Acetyl-L-glutamate 5-semialdehyde + L-Glutamate | cytoplasm | 2.6.1.11 | COBRAProtein57 [HMPREF0511_RS02210] | -
GLU5K: glutamate 5-kinase | ATP + L-Glutamate => ADP + L-Glutamate 5-phosphate | cytoplasm | 2.7.2.11 | COBRAProtein256 [HMPREF0511_RS06845] | -
G5SD: glutamate-5-semialdehyde dehydrogenase | L-Glutamate 5-phosphate + H+ + NADPH => L-Glutamate 5-semialdehyde + NADP+ + Phosphate | cytoplasm | 1.2.1.41 | COBRAProtein221 [HMPREF0511_RS06850] | -
G5SADs: L-glutamate 5-semialdehyde dehydratase (spontaneous) | L-Glutamate 5-semialdehyde <=> 1-Pyrroline-5-carboxylate + H2O + H+ | cytoplasm | - | - | -
P5CRx: L-Proline:NAD+ 5-oxidoreductase | 1-Pyrroline-5-carboxylate + 2 H+ + NADH => NAD+ + L-Proline | cytoplasm | 1.5.1.2 | COBRAProtein385 [HMPREF0511_RS08250] | -
ARGSL: argininosuccinate lyase | N(omega)-(L-Arginino)succinate <=> L-Arginine + Fumarate | cytoplasm | 4.3.2.1 | COBRAProtein95 [HMPREF0511_RS00735] | -
ARGN: arginase | L-Arginine + H2O => L-Ornithine + Urea | cytoplasm | 3.5.3.1 | COBRAProtein508 [HMPREF0511_RS00680] | -
ARGD: L-Arginine deiminase | L-Arginine + H2O => L-Citrulline + Ammonium | cytoplasm | 3.5.3.6 | COBRAProtein579 [HMPREF0511_RS08675] | -
ALPHNH: urea-1-carboxylate amidohydrolase | allphn + H2O + 3 H+ => 2 CO2 + 2 Ammonium | cytoplasm | 3.5.1.54 | COBRAProtein533 [HMPREF0511_RS00815] and COBRAProtein532 [HMPREF0511_RS00810] | -
CPACOCT: carbamoyl phosphate N2 acetyl L ornithine carbamoyltransferase | N2-Acetyl-L-ornithine + Carbamoyl phosphate => N-acetylcitrulline + Diphosphate | cytoplasm | 2.1.3.9 | COBRAProtein474 [HMPREF0511_RS00250] | -

Genes: COBRAProtein49, COBRAProtein57, COBRAProtein75, COBRAProtein95, COBRAProtein221, COBRAProtein256, COBRAProtein508, COBRAProtein385, COBRAProtein533, COBRAProtein532, COBRAProtein474, COBRAProtein579